MNXR120939: reaction in the MetaNetX namespace

Reaction: diphosphate + 12-ethyl-8-propylbacteriochlorophyll e = (2E,6E)-farnesyl diphosphate + 12-ethyl-71-hydroxy-8-propylbacteriochlorophyllide c
Not balanced or not checked.
Compounds:
- diphosphate (MNXM11; chebi:33019), HO7P2, charge -3, SMILES [H]OP(=O)([O-])OP(=O)([O-])[O-]
- 12-ethyl-8-propylbacteriochlorophyll e (MNXM165528; metacycM:CPD-18873), C51H61MgN4O5, charge -1, SMILES CCCC1=C(C=O)C2=CC3=C(C(C)O)C(C)=C4C(C)=C5[C@@H](C)[C@H](CCC(=O)OC/C=C(\C)CC/C=C(\C)CCC=C(C)C)C6=N5~[Mg]5(N7C(=CC1=N2~5)C(CC)=C1C(=O)[CH-]C6=C17)N34
- (2E,6E)-farnesyl diphosphate (MNXM1363833; chebi:175763), C15H25O7P2, charge -3, SMILES CC(C)=CCC/C(C)=C/CC/C(C)=C/COP(=O)([O-])OP(=O)([O-])[O-]
- 12-ethyl-71-hydroxy-8-propylbacteriochlorophyllide c (MNXM163641; metacycM:CPD-18877), C36H38MgN4O5, charge -2, SMILES CCCC1=C(CO)C2=CC3=C(C(C)O)C(C)=C4C(C)=C5[C@@H](C)[C@H](CCC(=O)[O-])C6=N5~[Mg]5(N7C(=CC1=N2~5)C(CC)=C1C(=O)[CH-]C6=C17)N34
EC numbers: 2.5.1.bl

The same reaction in each source database:
- MetaCyc RXN-17467: 12-ethyl-8-propylbacteriochlorophyllide e + (2E,6E)-farnesyl diphosphate + H+ => 12-ethyl-8-propylbacteriochlorophyll e + diphosphate
